UDP-N-acetyl-alpha-D-glucosamine biosynthesis in Shewanella baltica (strain OS185)

Class: Nucleotide-sugar biosynthesis

Sub-pathway: N-acetyl-alpha-D-glucosamine 1-phosphate from alpha-D-glucosamine 6-phosphate (route II)
Step 2 of 2: Bifunctional protein GlmU, gene glmU (Shew185_4363), UniProt A6WUI8, EC 2.7.7.23, 2.3.1.157
  alpha-D-glucosamine 1-phosphate + acetyl-CoA = N-acetyl-alpha-D-glucosamine 1-phosphate + CoA + H(+) [RHEA:13725]
  N-acetyl-alpha-D-glucosamine 1-phosphate + UTP + H(+) = UDP-N-acetyl-alpha-D-glucosamine + diphosphate [RHEA:13509]
  Cofactors: Mg(2+)
  Location: Cytoplasm
  Evidence for the pathway: by sequence model

Sub-pathway: UDP-N-acetyl-alpha-D-glucosamine from N-acetyl-alpha-D-glucosamine 1-phosphate
Step 1 of 1: Bifunctional protein GlmU, gene glmU (Shew185_4363), UniProt A6WUI8, EC 2.7.7.23, 2.3.1.157
  alpha-D-glucosamine 1-phosphate + acetyl-CoA = N-acetyl-alpha-D-glucosamine 1-phosphate + CoA + H(+) [RHEA:13725]
  N-acetyl-alpha-D-glucosamine 1-phosphate + UTP + H(+) = UDP-N-acetyl-alpha-D-glucosamine + diphosphate [RHEA:13509]
  Cofactors: Mg(2+)
  Location: Cytoplasm
  Evidence for the pathway: by sequence model
